Organism: Mus musculus

Receptors in cell-cell communication lists:
- A0A0J9YUX1: listed by OmniPath ligrecextra; inhibition
- A0A0R4IZY3: listed by OmniPath ligrecextra; inhibition
- E9QK53: listed by OmniPath ligrecextra; inhibition
- Fgfr1 (Fibroblast growth factor receptor 1): listed by OmniPath ligrecextra; inhibition; PMID 12604616

Ligand: Il17rd
Protein name: Interleukin-17 receptor D